# archaeosine synthase beta-subunit
KEGG ortholog K06936
Symbol: raSEA
EC: 2.6.1.-

## Functional classification
* KEGG Orthology (KO) > Not Included in Pathway or Brite > Unclassified: metabolism > Enzymes with EC numbers

## Cross-references
* COG: COG1244

## References
* Yokogawa T et al. Identification of a radical SAM enzyme involved in the synthesis of archaeosine. Nat Chem Biol 15:1148-1155 (2019) PMID:31740832
